A drug

Properties
Source: Enterococcus faecalis, Enterococcus faecium, Lactobacillus acidophilus, Lactobacillus bulgaricus

Efficacy
Intestinal regulator

The drug described above: Lactomin (JAN)
KEGG drug D04349
Also called: Lactobacillus acidophilus; Biolact (TN)

Classification
Therapeutic category of drugs in Japan > 2  Agents affecting individual organs > 23  Digestive organ agents > 231  Antidiarrheals, intestinal regulators > 2316  Probiotics
Classification of Japanese OTC drugs > Agents for digestive organs > 12 Intestinal regulators
Classification of Japanese OTC drugs > Agents for digestive organs > 16 Antidiarrheals
Risk category of Japanese OTC drugs > Third-class OTC drugs > Inorganic and organic chemicals > Biodiasmin
Risk category of Japanese OTC drugs > Third-class OTC drugs > Inorganic and organic chemicals > Lactomin

Comment
Therapeutic category: 2316
Product: D04349<JP>
Product (mixture): D08700<JP> D08701<JP> D08702<JP>

Cross-references
CAS: 308084-36-8
PubChem: 17398069
